Receptor: FZD1+LRP6
Organism: Homo sapiens

Ligands in cell-cell communication lists:
- WNT1 (Proto-oncogene Wnt-1): listed by CellCall (via LIANA), CellChatDB (via LIANA), CellChatDB v2, Cellinker (via LIANA), ICELLNET v2, LIANA consensus, OmniPath ligrecextra; WNT signalling; secreted signaling; KEGG: hsa04310; Wnt pathway; PMID 23209147, 24032637, 35303793
- WNT10A (Protein Wnt-10a): listed by CellCall (via LIANA), CellChatDB (via LIANA), CellChatDB v2, Cellinker (via LIANA), ICELLNET v2, LIANA consensus, OmniPath ligrecextra; WNT signalling; secreted signaling; KEGG: hsa04310; Wnt pathway; PMID 23209147, 28733458
- WNT2 (Protein Wnt-2): listed by CellCall (via LIANA), CellChatDB (via LIANA), CellChatDB v2, Cellinker (via LIANA), ICELLNET v2, LIANA consensus, OmniPath ligrecextra; WNT signalling; secreted signaling; KEGG: hsa04310; Wnt pathway; PMID 23209147, 24032637, 35303793, 10557084
- WNT3 (Proto-oncogene Wnt-3): listed by CellCall (via LIANA), CellChatDB (via LIANA), CellChatDB v2, Cellinker (via LIANA), ICELLNET v2, LIANA consensus, OmniPath ligrecextra; WNT signalling; secreted signaling; KEGG: hsa04310; Wnt pathway; PMID 23209147, 28733458, 10557084
- WNT3A (Protein Wnt-3a): listed by CellCall (via LIANA), CellChatDB (via LIANA), CellChatDB v2, Cellinker (via LIANA), ICELLNET v2, LIANA consensus, OmniPath ligrecextra; WNT signalling; secreted signaling; KEGG: hsa04310; Wnt pathway; PMID 23209147, 24032637, 35303793, 10557084
- WNT7A (Protein Wnt-7a): listed by CellCall (via LIANA), CellChatDB (via LIANA), CellChatDB v2, Cellinker (via LIANA), ICELLNET v2, LIANA consensus, OmniPath ligrecextra; WNT signalling; secreted signaling; KEGG: hsa04310; Wnt pathway; PMID 23209147, 28733458
- WNT7B (Protein Wnt-7b): listed by CellCall (via LIANA), CellChatDB (via LIANA), CellChatDB v2, Cellinker (via LIANA), ICELLNET v2, LIANA consensus, OmniPath ligrecextra; WNT signalling; secreted signaling; KEGG: hsa04310; Wnt pathway; PMID 23209147, 28733458, 15923619
- WNT9A (Protein Wnt-9a): listed by CellCall (via LIANA), CellChatDB (via LIANA), CellChatDB v2, Cellinker (via LIANA), ICELLNET v2, LIANA consensus, OmniPath ligrecextra; WNT signalling; secreted signaling; KEGG: hsa04310; Wnt pathway; PMID 23209147, 28733458
- WNT10B (Protein Wnt-10b): listed by CellCall (via LIANA), CellChatDB (via LIANA), CellChatDB v2, Cellinker (via LIANA), LIANA consensus, OmniPath ligrecextra; WNT signalling; secreted signaling; KEGG: hsa04310; PMID 23209147
- WNT16 (Protein Wnt-16): listed by CellCall (via LIANA), CellChatDB (via LIANA), CellChatDB v2, Cellinker (via LIANA), LIANA consensus, OmniPath ligrecextra; WNT signalling; secreted signaling; KEGG: hsa04310; PMID 23209147
- WNT2B (Protein Wnt-2b): listed by CellCall (via LIANA), CellChatDB (via LIANA), CellChatDB v2, Cellinker (via LIANA), LIANA consensus, OmniPath ligrecextra; WNT signalling; secreted signaling; KEGG: hsa04310; PMID 23209147
- WNT4 (Protein Wnt-4): listed by CellCall (via LIANA), CellChatDB (via LIANA), CellChatDB v2, Cellinker (via LIANA), LIANA consensus, OmniPath ligrecextra; WNT signalling; secreted signaling; KEGG: hsa04310; PMID 23209147
- WNT6 (Protein Wnt-6): listed by CellCall (via LIANA), CellChatDB (via LIANA), CellChatDB v2, Cellinker (via LIANA), LIANA consensus, OmniPath ligrecextra; WNT signalling; secreted signaling; KEGG: hsa04310; PMID 23209147
- WNT8A (Protein Wnt-8a): listed by CellCall (via LIANA), CellChatDB (via LIANA), CellChatDB v2, Cellinker (via LIANA), LIANA consensus, OmniPath ligrecextra; WNT signalling; secreted signaling; KEGG: hsa04310; PMID 23209147
- WNT8B (Protein Wnt-8b): listed by CellCall (via LIANA), CellChatDB (via LIANA), CellChatDB v2, Cellinker (via LIANA), LIANA consensus, OmniPath ligrecextra; WNT signalling; secreted signaling; KEGG: hsa04310; PMID 23209147
- WNT9B (Protein Wnt-9b): listed by CellCall (via LIANA), CellChatDB (via LIANA), CellChatDB v2, Cellinker (via LIANA), LIANA consensus, OmniPath ligrecextra; WNT signalling; secreted signaling; KEGG: hsa04310; PMID 23209147
- WNT5B (Protein Wnt-5b): listed by ICELLNET (via LIANA), ICELLNET v2, LIANA consensus; Wnt pathway; PMID 34017835
- APCDD1 (Protein APCDD1): listed by OmniPath ligrecextra; inhibition
- BAMBI (BMP and activin membrane-bound inhibitor homolog): listed by OmniPath ligrecextra; stimulation
- RNF43 (E3 ubiquitin-protein ligase RNF43): listed by OmniPath ligrecextra; inhibition
- WNT5A (Protein Wnt-5a): listed by ICELLNET v2; Wnt pathway; PMID 24032637, 35303793
- ZNRF3 (E3 ubiquitin-protein ligase ZNRF3): listed by OmniPath ligrecextra; inhibition